Organism: Homo sapiens
Source: UniProt tissue, tissue

Members (5):
- ADA, CMKLR1, GPR35, NPY6R, SLC67A1-AS

Category: Gastrointestinal tissues